Fatty acid metabolism (PW000796, pae00071)

Organism: Pseudomonas aeruginosa PAO1
Source: PAMDB

Proteins:
(3R)-hydroxymyristoyl-[acyl-carrier-protein] dehydratase (fabZ, PA3645); 3-hydroxydecanoyl-[acyl-carrier-protein] dehydratase (fabA, PA1610); 3-ketoacyl-CoA thiolase (fadA, PA3013); 3-oxoacyl-[acyl-carrier-protein] reductase (fabG, PA2967); 3-oxoacyl-[acyl-carrier-protein] synthase 1 (fabB, PA1609); 3-oxoacyl-[acyl-carrier-protein] synthase 2 (fabF, PA2965); Acetyl-CoA acetyltransferase (atoB, PA2001); Acyl-CoA thioesterase I (tesA, PA2856); Acyl-coenzyme A dehydrogenase (fadE, PA2815); Enoyl-[acyl-carrier-protein] reductase [NADH] (fabI, PA1806); Fatty acid oxidation complex subunit alpha (fadB, PA3014); Long-chain-fatty-acid--CoA ligase (fadD, PA3299)

Metabolites:
(2E)-Decenoyl-CoA; (2E)-Dodecenoyl-CoA; (2E)-Hexadecenoyl-CoA; (2E)-Octenoyl-CoA; (2E)-Tetradecenoyl-CoA; (S)-3-Hydroxydodecanoyl-CoA; (S)-3-Hydroxyhexadecanoyl-CoA; (S)-3-Hydroxytetradecanoyl-CoA; (S)-Hydroxydecanoyl-CoA; (S)-Hydroxyhexanoyl-CoA; (S)-Hydroxyoctanoyl-CoA; 3-Hydroxybutyryl-CoA; 3-Oxodecanoyl-CoA; 3-Oxododecanoyl-CoA; 3-Oxohexadecanoyl-CoA; 3-Oxohexanoyl-CoA; 3-Oxooctanoyl-CoA; 3-Oxotetradecanoyl-CoA; Acetoacetyl-CoA; Acetyl-CoA; Adenosine monophosphate; Adenosine triphosphate; Aldehyde; Carbon dioxide; Coenzyme A; Crotonoyl-CoA; Decanoyl-CoA (N-C10:0CoA); Glutaryl-CoA; Hexanoyl-CoA; Hydrogen ion; Lauroyl-CoA; NAD; NADH; NADP; NADPH; Octanoyl-CoA; Palmitic acid; Palmityl-CoA; Pyrophosphate; Tetradecanoyl-CoA; Vaccenic acid; Water; trans,cis-Lauro-2,6-dienoyl-CoA; trans-2-Hexenoyl-CoA